Ascorbic Acid
organism not stated, Comparative Toxicogenomics Database, MeSH D001205

Ascorbic Acid results in increased expression of mRNA:
- BGLAP, RUNX2 (PMID 17274723)
- COL11A1 (PMID 17518733)

Ascorbic Acid affects the activity of protein:
- TET1 (PMID 24162740)

Interactions in context:
- Ascorbic Acid affects the reaction [[APP protein modified form binds to Copper] which results in increased chemical synthesis of Hydrogen Peroxide] (PMID 12192006)
- Ascorbic Acid results in increased reduction of [Copper binds to APP protein modified form] (PMID 17636872)
- [[Copper binds to APP protein modified form] which co-treated with Oxygen] results in increased oxidation of Ascorbic Acid (PMID 20302320)
- [Ascorbic Acid co-treated with IL11 protein] results in increased expression of BGLAP mRNA (PMID 17956465)
- [Ascorbic Acid co-treated with TNFSF11 protein] results in decreased expression of CAR2 mRNA (PMID 15730627)
- Ascorbic Acid inhibits the reaction [TNFSF11 protein results in increased expression of CAR2 mRNA] (PMID 15952411)
- Ascorbic Acid inhibits the reaction [TNFSF11 protein results in increased expression of CAR2 protein] (PMID 15952411)
- Ascorbic Acid inhibits the reaction [1-hydroxyethyl radical results in decreased activity of CAT protein] (PMID 10600175)
- Copper affects the reaction [CP mRNA affects the reaction [[Ascorbic Acid co-treated with Zinc] results in increased degradation of Heparitin Sulfate]] (PMID 14707133)
- CP mRNA affects the reaction [[Ascorbic Acid co-treated with Zinc] results in increased degradation of Heparitin Sulfate] (PMID 14707133)
- Ascorbic Acid inhibits the reaction [Lead results in decreased expression of GUCY1B1 protein] (PMID 12761246)
- [Ascorbic Acid co-treated with IL11 protein] results in increased expression of IBSP mRNA (PMID 17956465)
- [Ascorbic Acid co-treated with IL11 protein] results in increased expression of RUNX2 mRNA (PMID 17956465)
- [Ascorbic Acid co-treated with Vitamin E] results in decreased expression of IL6 (PMID 22207723)
- Ascorbic Acid inhibits the reaction [MPO results in increased chemical synthesis of Troglitazone analog] (PMID 15039298)
- 9,11-linoleic acid inhibits the reaction [[Ascorbic Acid co-treated with Copper analog co-treated with Calcium analog] results in decreased activity of PON1] (PMID 12934671)
- [Ascorbic Acid co-treated with Copper analog co-treated with Calcium analog] results in decreased activity of PON1 (PMID 12934671)
- Linoleic Acid inhibits the reaction [9,11-linoleic acid inhibits the reaction [[Ascorbic Acid co-treated with Copper analog co-treated with Calcium analog] results in decreased activity of PON1]] (PMID 12934671)
- Linoleic Acid inhibits the reaction [trans-10,cis-12-conjugated linoleic acid inhibits the reaction [[Ascorbic Acid co-treated with Copper analog co-treated with Calcium analog] results in decreased activity of PON1]] (PMID 12934671)
- Oleic Acid inhibits the reaction [[Ascorbic Acid co-treated with Copper analog co-treated with Calcium analog] results in decreased activity of PON1] (PMID 12934671)
- trans-10,cis-12-conjugated linoleic acid inhibits the reaction [[Ascorbic Acid co-treated with Copper analog co-treated with Calcium analog] results in decreased activity of PON1] (PMID 12934671)
- Ascorbic Acid inhibits the reaction [Lead results in increased expression of PTGS2 protein] (PMID 12761246)
- SLC23A2 protein results in increased transport of Ascorbic Acid (PMID 19418264)
- [Ascorbic Acid co-treated with TNFSF11 protein] results in decreased expression of TNFRSF11A mRNA (PMID 15730627)
- Ascorbic Acid inhibits the reaction [wedelolactone results in decreased activity of TOP2A protein] (PMID 22733624)

Effects on cell and tissue processes:
- Ascorbic Acid results in decreased apoptotic process (PMID 19418264)
- Ascorbic Acid results in decreased detection of oxidative stress (PMID 25698248)
- Ascorbic Acid promotes the reaction [Bleomycin results in increased DNA catabolic process] (PMID 7062279)
- Ascorbic Acid affects membrane lipid catabolic process, in Erythrocytes (PMID 990462)
- Ascorbic Acid inhibits the reaction [APP protein results in increased membrane lipid catabolic process], in Brain (PMID 12887649)
- Ascorbic Acid promotes the reaction [doxorubicin-iron complex results in increased membrane lipid catabolic process] (PMID 8190708)
- [Ferrous Compounds co-treated with Ascorbic Acid] results in increased membrane lipid catabolic process (PMID 8829564)
- Heparin promotes the reaction [Ascorbic Acid affects membrane lipid catabolic process], in Erythrocytes (PMID 990462)
- Propofol inhibits the reaction [[Ascorbic Acid co-treated with Ferrous Compounds] results in increased membrane lipid catabolic process] (PMID 8829564)
- Vitamin E inhibits the reaction [[Ascorbic Acid co-treated with Ferrous Compounds] results in increased membrane lipid catabolic process] (PMID 8829564)
- Ascorbic Acid results in increased positive regulation of wound healing, in Tissues (PMID 11214479)
- Ascorbic Acid results in decreased response to mycotoxin (PMID 35792220)
- [Ascorbic Acid results in decreased response to mycotoxin] which results in decreased susceptibility to T-2 Toxin (PMID 35792220)
- Ascorbic Acid inhibits the reaction [APP protein results in increased response to oxidative stress], in Brain (PMID 12887649)
